Reaction: 1-22:6(4Z,7Z,10Z,13Z,16Z,19Z)-2-lysophosphatidylcholine + (5Z,8Z,11Z,14Z)-eicosatetraenoate = Phosphatidylcholine(22:6(4Z,7Z,10Z,13Z,16Z,19Z)/20:4(5Z,8Z,11Z,14Z)) + H2O
Not balanced or not checked.
Compounds:
- 1-22:6(4Z,7Z,10Z,13Z,16Z,19Z)-2-lysophosphatidylcholine (MNXM1091655; biggM:1agpc226)
- (5Z,8Z,11Z,14Z)-eicosatetraenoate (MNXM1107770; chebi:32395), C20H31O2, charge -1, SMILES CCCCC/C=C\C/C=C\C/C=C\C/C=C\CCCC(=O)[O-]
- Phosphatidylcholine(22:6(4Z,7Z,10Z,13Z,16Z,19Z)/20:4(5Z,8Z,11Z,14Z)) (MNXM1093820; biggM:pc226n3204n6)
- H2O (WATER; mnx:WATER), H2O, charge 0, SMILES [H]O[H]

The same reaction in each source database:
- BiGG: H+ + Arachidonic acid + 1-22:6(4Z,7Z,10Z,13Z,16Z,19Z)-2-lysophosphatidylcholine = H2O H2O + Phosphatidylcholine(22:6(4Z,7Z,10Z,13Z,16Z,19Z)/20:4(5Z,8Z,11Z,14Z))

Names: Phospholipase A2 (22:6(4Z,7Z,10Z,13Z,16Z,19Z)/20:4(5Z,8Z,11Z,14Z)) (phosphatidylcholine)

Source identifiers: BiGG PLA2PC_DHA_ARA_c
MetaNetX MNXR160849
